Transcription factor: PROX1 (prospero homeobox 1)
Species: Homo sapiens
Database: OmniPath curated transcription factor targets

Targets, with the resources that list them (11):
- TWIST1 (twist family bHLH transcription factor 1): CollecTRI, DoRothEA, ExTRI, NTNU.Curated, TRRUST; PMID 22982861, 23291986
- CCNE1 (cyclin E1): CollecTRI, DoRothEA, ExTRI, TFactS, TRRUST; PMID 19210544, 21040746
- SIX3 (SIX homeobox 3): CollecTRI, DoRothEA, TRRUST; PMID 11554737
- IFNG (interferon gamma): CollecTRI, CytReg, DoRothEA, ExTRI, GEREDB, SIGNOR, TRRUST; PMID 19160541, 20064070
- AKT2 (AKT serine/threonine kinase 2): CollecTRI, ExTRI, TRRUST; PMID 22982861
- CDKN1B (cyclin dependent kinase inhibitor 1B): CollecTRI, DoRothEA, ExTRI, TRRUST; PMID 17069925, 22508481
- RGS4 (regulator of G protein signaling 4): CollecTRI, DoRothEA, TRRUST; PMID 22942256
- CYP7A1 (cytochrome P450 family 7 subfamily A member 1): CollecTRI, DoRothEA, ExTRI, GEREDB, IntAct, TRRUST; PMID 15205472, 16488887, 23626788
- CDKN1C (cyclin dependent kinase inhibitor 1C): CollecTRI, DoRothEA, ExTRI, TRRUST; PMID 17069925, 19706680
- NR1I2 (nuclear receptor subfamily 1 group I member 2): CollecTRI, DoRothEA, TRRUST; PMID 22023334
- NR5A2 (nuclear receptor subfamily 5 group A member 2): CollecTRI, DoRothEA, JASPAR, TRRUST; PMID 19264593
